EC 2.7.4.6: nucleoside-diphosphate kinase (BRENDA) (part 11 of 14)
Reaction: ATP + nucleoside diphosphate = ADP + nucleoside triphosphate

Temperature range:
- 10-95 °C; Bacillus anthracis [Misra 2009]
- 20-50 °C (decrease in Kcat/Km with increasing temperature from 20°C to 37°C, inactivation at 50°C); Pseudoalteromonas sp. [Yonezawa 2015]
- 30-60 °C (temperature profile, overview); Halomonas sp. [Yonezawa 2007]
- 30-80 °C (temperature profile, overview); Pseudomonas sp. [Yonezawa 2007]

pI:
- 4.6 (calculated); Pseudomonas sp., Halomonas sp. [Yonezawa 2007]
- 5.04 (isoelectric focusing); Merluccius gayi [Carrera 2007]
- 5.07 (isoelectric focusing); Merluccius australis polylepis, Merluccius australis australis, Merluccius productus, Merluccius bilinearis [Carrera 2007]
- 5.2 (calculated from sequence); Trypanosoma cruzi [Los Milagros Camara 2017]
- 5.29 (isoelectric focusing); Merluccius hubbsi [Carrera 2007]
- 5.42 (isoelectric focusing); Merluccius merluccius [Carrera 2007]
- 5.43 (isoelectric focusing); Merluccius capensis, Merluccius senegalensis, Merluccius paradoxus, Macruronus novaezelandiae [Carrera 2007]
- 5.45 (isoelectric focusing); Macruronus novaezelandiae [Carrera 2007]
- 5.47 (isoelectric focusing); Merluccius polli [Carrera 2007]
- 6.6 (calculated from the deduced amino acid sequence); Brassica rapa subsp. oleifera [Shin 2004]
- 8.8 (calculated from the deduced amino acid sequence); Brassica rapa subsp. oleifera [Shin 2004]
- 9.5 (calculated from the deduced amino acid sequence); Brassica rapa subsp. oleifera [Shin 2004]

pH stability:
- 3.5 (below, inactivation); Azumapecten farreri [Shi 2008]
- 4-9 (isozyme NDPK3); Oryza sativa [Kihara 2011]
- 5 (inactivation below); Bos taurus [Colomb 1972a]
- 6-8 (the rate of the enzyme solubilization is dependent on the pH of the storage medium (pH 6.0-8.0), it decreases with increase in pH); Rattus norvegicus [Lipskaya 2009]
- 6-9 (isozyme NDPK2); Oryza sativa [Kihara 2011]
- 7-9 (isozyme NDPK1); Oryza sativa [Kihara 2011]
- 7.5-9 (the activity markedly drops as pH exceeds 7.8, about 25% relative activity at pH8.0-9.0); Plasmodium falciparum [Kandeel 2009]

Thermal stability:
- 3',5'-cAMP and 3',5'-cGMP at 1 mM stabilize NDPK1, shifting the Tm by 0.9-1.8°C; Arabidopsis thaliana [Luzarowski 2017]
- mitochondrial form, high thermal stability, Tm 73.5°C; Columba livia [Lambeth 1997]
- mutants with a basic amino acid at residue 114 (G114K, G114R) are resistant against heat inactivation as well as against low salt dissociation; Halobacterium salinarum [Ishibashi 2009]
- thermal stability of recombinant NDP kinases alpha and beta and their mutant chimeric derivatives, NDP kinase beta, NDP kinase beta1-130alpha131-152, NDP kinase HA-beta1-130alpha131-152, and NDP kinase HA-beta are inactivated at a lower temperature with T1/2 of 51-54°C, overview; Rattus norvegicus [Orlov 2007]
- 20-37 °C (degeneration during recombinant expression at 37°C, decrease in Kcat/Km with increasing temperature from 20°C to 37°C, Tm is 38°C, inactivation of purified enzyme at 50°C); Pseudoalteromonas sp. [Yonezawa 2015]
- 25 °C (t1/2: 30 min); Salmonella enterica subsp. enterica serovar Typhimurium [Ingraham 1978]
- 28 °C (1 h, 0.0018 mg enzyme/ml, in 0.1 M phosphate buffer, pH 7, more than 50% loss of activity, 2 mg/ml bovine serum albumin plus 2 mM Mg-ADP or 5 mM free ADP protect, not MgCl2 or free ADP alone); Bos taurus [Colomb 1972a]
- 30 °C (G114S mutant is stable up to 30°C); Halobacterium salinarum [Ishibashi 2009]
- 30-80 °C (after 5 min incubation, the wild type enzyme loses about 30% activity at 30°C and 100% activity at 40°C in 0.2 M NaCl. In 3.8 M NaCl, the wild type enzyme remains stable up to 75°C and then rapidly loses activity at 80°C); Halobacterium salinarum [Ishibashi 2012]
- 35 °C (wild-type enzyme, 0.2 M NaCl, inactivation); Halobacterium salinarum [Ishibashi 2007]
- 35 °C (wild-type, inactivation in low salt medium); Halobacterium salinarum [Ishibashi 2007]
- 37 °C (3 h, 50% loss of activity); Homo sapiens [Kim 2001]
- 40 °C (mutant G114R, 0.2 M NaCl, stable and active up to); Halobacterium salinarum [Ishibashi 2007]
- 40 °C (mutant G114R, low salt medium, retains full activity); Halobacterium salinarum [Ishibashi 2007]
- 40-60 °C (after 15 min incubation at 40°C, isozymes NDPK1 and NDPK3 show about 40% and 80% residual activity and no activity at 60°C, respectively, while isozyme NDPK2 shows about 40% residual activity at 60°C); Oryza sativa [Kihara 2011]
- 40.6 °C (melting temperature of V83F mutant protein); Aspergillus fumigatus [Hu 2019]
- 45-53 °C (the melting of the HisN111L mutant shows a transition starting at 45.2°C and ending at 52.6°C in 0.2 M NaCl); Halobacterium salinarum [Ishibashi 2013]
- 47-52 °C (the melting of the wild-type enzyme shows a transition starting at 46.7°C and ending at 51.9°C in 0.2 M NaCl); Halobacterium salinarum [Ishibashi 2013]
- 50 °C (T1/2 of isozyme NDP kinase beta); Rattus norvegicus [Orlov 2007]
- 50-70 °C (enzyme activity is decreased by 70% at 50°C and completely lost after preincubation at 60°C, irreversible loss of activity is detected after treating the samples at temperatures above 70°C); Plasmodium falciparum [Kandeel 2009]
- 57.9 °C (melting temperature of wild-type enzyme); Aspergillus fumigatus [Hu 2019]
- 60.3 °C (Tm-value, nucleoside diphosphate kinase NDPK1, in water); Arabidopsis thaliana [Luzarowski 2017]
- 60.4 °C (Tm-value, nucleoside diphosphate kinase NDPK1, 1 mM IMP, in water); Arabidopsis thaliana [Luzarowski 2017]
- 60.9 °C (Tm-value, nucleoside diphosphate kinase NDPK1, 1 mM adenylosuccinate, in water); Arabidopsis thaliana [Luzarowski 2017]
- 61.5 °C (T1/2 of isozyme NDP kinase alpha); Rattus norvegicus [Orlov 2007]
- 62.6 °C (Tm-value, nucleoside diphosphate kinase NDPK1, in 20 mM Tris-HCl (pH 8.0), 0.5 M NaCl, 20% glycerol); Arabidopsis thaliana [Luzarowski 2017]
- 62.7 °C (Tm-value, nucleoside diphosphate kinase NDPK1, 0.01 mM ATP, in water); Arabidopsis thaliana [Luzarowski 2017]
- 62.7 °C (Tm-value, nucleoside diphosphate kinase NDPK1, addition of 0.1 mM cAMP, in 20 mM Tris-HCl (pH 8.0), 0.5 M NaCl, 20% glycerol); Arabidopsis thaliana [Luzarowski 2017]
- 62.8 °C (Tm-value, nucleoside diphosphate kinase NDPK1, addition of 0.1 mM cGMP, in 20 mM Tris-HCl (pH 8.0), 0.5 M NaCl, 20% glycerol); Arabidopsis thaliana [Luzarowski 2017]
- 63.5 °C (Tm-value, nucleoside diphosphate kinase NDPK1, addition of 1 mM cAMP, in 20 mM Tris-HCl (pH 8.0), 0.5 M NaCl, 20% glycerol); Arabidopsis thaliana [Luzarowski 2017]
- 64.4 °C (Tm-value, nucleoside diphosphate kinase NDPK1, addition of 1 mM cGMP, in 20 mM Tris-HCl (pH 8.0), 0.5 M NaCl, 20% glycerol); Arabidopsis thaliana [Luzarowski 2017]
- 67 °C (10 min, crude, stable in 0.9 M ammonium sulfate at 22% saturation); Sus scrofa [Huitorel 1984]
- 70 °C (inactivation above); Pseudomonas sp. [Yonezawa 2007]
- 70 °C (reversible inactivation); Halomonas sp. [Yonezawa 2007]
- 70 °C (wild-type enzyme, 3.8 M NaCl, stable and active up to); Halobacterium salinarum [Ishibashi 2007]
- 70 °C (wild-type, presence of 3.8 M NaCl, stable up to); Halobacterium salinarum [Ishibashi 2007]
- 76 °C (the wild type enzyme has a temperature of half denaturation of 76°C); Mycobacterium tuberculosis [Georgescauld 2013]
- 76 °C (wild-type enzyme, stable up to, the intersubunit salt bridge Arg80-Asp93 contributes to the thermal stability of the hexamer); Mycobacterium tuberculosis [Georgescauld 2014]
- 80 °C (5 min, 10% residual activity. Majority of protein is irreversibly inactiated); Pseudomonas sp. [Yonezawa 2007]
- 80 °C (60 min, 80% residual activity, 100 min, 60% residual activity); Halomonas sp. [Yonezawa 2007]
- 80 °C (mutant G114R, 3.8 M NaCl, stable and active up to); Halobacterium salinarum [Ishibashi 2007]
- 80 °C (mutant G114R, presence of 3.8 M NaCl, stable up to); Halobacterium salinarum [Ishibashi 2007]
- 85 °C (5 min, the enzyme shows irreversible heat denaturation); Pseudomonas sp. [Tokunaga 2008b]
- 85 °C (5 min, the enzyme shows reversible heat denaturation); Halomonas sp. #593 [Tokunaga 2008b]
- 90 °C (heating at 90°C for 5 min is sufficient to fully inactivate the protein); Halobacterium salinarum [Ishibashi 2011]
- 90 °C (irreversible denaturation at the enzyme's melting temperature); Pseudomonas sp. [Yonezawa 2007]

Stability:
- amino-terminal extension enhances dimer to hexamer assembly and stabilizes the structure in low salt; Halobacterium salinarum [Ishibashi 2004]
- ATP stabilizes the enzyme at a concentration of 0.01 mM; Arabidopsis thaliana [Luzarowski 2017]
- benzamidine and PMSF stabilize during purification; Saccharomyces cerevisiae [Jong 1991]
- bovine serum albumin enhances stability; Saccharum officinarum [Moisyadi 1994]
- guanidinium and many other salts stabilize the hexamer of mutant D93N with a half maximum effect of about 0.1 M, increasing protein thermostability; Mycobacterium tuberculosis [Georgescauld 2013]
- mutants with a basic amino acid at residue 114 (G114K, G114R) are resistant against heat inactivation as well as against low salt dissociation; Halobacterium salinarum [Ishibashi 2009]
- NaCl stabilizes the A134E/A135E mutant enzyme, but not the wild-type enzyme; Pseudomonas sp. [Tokunaga 2008b]
- NaCl stabilizes the wild-type enzyme, but the E134A/E135A mutant; Halomonas sp. #593 [Tokunaga 2008b]
- NDPK becomes sensitive to proteolysis only after its solubilization, NDPK solubilization from the outer membrane of liver mitochondria could be partially reversed by the addition of 3.3 mM MgCl2, complete rebinding of the enzyme after the addition of MgCl2 is observed when the mitochondrial washing and storage medium contains leupeptin; Rattus norvegicus [Lipskaya 2009]
- nucleoside diphosphate kinase prepared from Halobacterium salinarum is active and stable in the absence of salt. Recombinant nucleoside diphosphate kinase expressed in Escherichia coli requires salt for activation in vitro, but once it acquires the proper folding, it no longer requires the presence of salts for its activity and stability; Halobacterium salinarum [Ishibashi 2001]
- the wild-type enzyme requires NaCl at higher than 2 M NaCl for refolding. Increasing the salt concentration gradually facilitates the recovery of enzyme activity, and the recovery at 3 M NaCl is maximal. The recovery at 4 M NaCl decreases slightly. No refolding of the HisN111L mutant is detected below 1 M NaCl and slow refolding is observed at 2 M NaCl, significant recovery occurs at higher than 3 M NaCl. The refolding efficiency at 4 M NaCl is as same as that of 3 M NaCl, differently from the wild-type enzyme; Halobacterium salinarum [Ishibashi 2013]
- unstable in dilute solutions, bovine serum albumin stabilizes, not DTT; Bos taurus [Colomb 1972a]

Storage:
- -10°C, crude acetone powder, several months; Saccharomyces pastorianus [Ratliff 1964]
- -20°C, 0.05 M 2-(N-morpholino)ethanesulfonic acid, pH 5.5, 1 mM EDTA, 0.2 mM PMSF, 0.1 M NaCl, 5 mM 2-mercaptoethanol, 0.1% Lubrol, several months; Spinacia oleracea [Nomura 1991]
- -20°C, 2 months; Bos taurus [Nakamura 1966]
- -20°C, several months; Salmonella enterica subsp. enterica serovar Typhimurium [Ingraham 1978]
- -70°C, several months; Avena sativa [Sommer 1994]
- 0-2°C, 2 mg bovine serum albumin/ml, 0.04% NaN3, at least 1 month; Bos taurus [Colomb 1972a]
- 4°C, stable overnight; Sus scrofa [Lascu 1981]
- room temperature, several h; Dictyostelium discoideum [Dumas 1991]

Crystal structure:
- crystal structure and crystal-ADP interaction; Myxococcus xanthus [Williams 1993]
- crystallized at 24°C using polyethylene glycol 4000 as precipitant. The crystal is hexagonal, belonging to the space group P63, with unit-cell parameters a = b = 72.89, c = 100.87 A. The asymmetric unit contains two subunits of NDP kinase; Methanocaldococcus jannaschii [Min 2000]
- hanging drop vapor diffusion method; Thermus thermophilus [Takeishi 2003]
- hanging drop vapor diffusion method at room temperature; Pyrobaculum aerophilum [Pédelacq 2005]
- hanging drop vapour diffusion; Aspergillus fumigatus [Nguyen 2020]
- hanging drop vapour-diffusion method, 0.002 ml protein solution consisting of 10 mg/ml protein in 50 mM Tris-HCl, pH 8.0, 50 mM NaCl, 5 mM EDTA equilibrated against 0.5 ml reservoir solution consisting of 2.25 M ammonium formate and 0.1 M HEPES buffer, pH 7.25, X-ray diffraction structure determination at 2.0 A resolution; Bacillus anthracis [Misra 2007]
- hanging-drop vapor diffusion method; Aspergillus fumigatus [Hu 2019]
- hanging-drop vapor diffusion method at 18°C. Crystallized in a free state and a substrate-bound form with CDP. The structures are solved to a resolution of 2.35 and 2.2 A, respectively. Crystals with the apo-form are obtained with His6-tagged enzyme, whereas the untagged form is used for co-crystallization with the nucleotide; Halobacterium salinarum [Besir 2005]
- hanging-drop vapor-diffusion method; Oryza sativa [Huang 2005]
- in complex with 3-fluoro-2,3-dideoxyUDP; Dictyostelium discoideum [Gonin 1999]
- in complex with nucleotides, vapor diffusion method, using 40-45% (v/v) 2-methyl-2,4-pentane-d12-diol in 0.1 M HEPES (pH 7.5) or 0.1 M MOPS (pH 7.4); Acanthamoeba polyphaga Mimivirus [Jeudy 2009]
- in the enzyme tetramer, subunits interact by an interface harboring the Kpn loop as in hexamers, but at the opposite side of this loop; Escherichia coli [Moynie 2007a]
- mutant enzyme D93N crystallizes to hexagonal plates with 2.0 M ammonium sulfate, 0.1 M Tris-HCl, pH 8.5, and to rods with 2.0 M ammonium sulfate, 2% (w/v) PEG400, 0.1 M HEPES, pH 7.5; Mycobacterium tuberculosis [Georgescauld 2013]
- mutant H118G/F60W in complex with ADP, Ca2+ and phosphate; Homo sapiens [Chen 2003]
- mutant H122G; Dictyostelium discoideum [Admiraal 1999]
- purified recombinant enzyme in binary complexes with purine and pyrimidine nucleoside diphosphates, acceptors dADP and dCDP and donor ADP, mixing of 0.001 ml of 20 mg/ml protein in 100 mM NaCl, 40 mM MgCl2, 4mM DTT, and 20 mM nucleotides with 0.001 ml of reservoir solution containing 0.2 M magnesium chloride hexahydrate, 0.1 M Tris-HCl, pH 8.5, 30% w/v PEG 4000 or 0.2 M sodium acetate trihydrate, 0.1 M Tris-HCl, pH 8.5, 30% w/v PEG 4000, or 0.2 M ammonium acetate, 0.1 M Tris-HCl, pH 8.5, 30% v/v 2-propanol, 3-7 days, 16°C, X-ray diffraction structure determination and analysis at 2.0-2.3 A resolution, molecular replacement; Penaeus vannamei [Lopez-Zavala 2014]
- purified recombinant enzyme mutant R80N, mixing of 200 nl of 11 mg/ml protein in 20 mM Tris-HCl, pH 7.5, and 20 mM MgCl2 with 200 nl of reservoir solution containing 30% w/v PEG 4000, 0.2 M ammonium acetate, and 0.1 M trisodium citrate, pH 5.6, a few hours, 20°C, X-ray diffraction structure determination and analysis at 1.9 A resolution, molecular replacement method using the wild-type Mt-NDPK structure as search model, PDB ID 1k44, modelling; Mycobacterium tuberculosis [Georgescauld 2014]
- purified recombinant enzyme, sitting drop vapor diffusion method, mixing 200 nL of protein solution, containing 15 mg/mL protein, with 200 nL of reservoir solution containing 0.2 M ammonium sulphate, 0.1 M sodium acetate/acetic acid buffer, pH 4.6, with either 30% PEG 2000 monomethyl ether or 25% PEG 4000, 20°C, a few hours, X-ray diffraction structure determination and analysis at 1.62 A resolution; Escherichia coli [Moynie 2007b]
- purified recombinant His-tagged wild-type and selenomethionine-labeled enzymes, sitting drop vapor diffusion method, mixing of 0.001 ml of 10 mg/ml protein in 50 mM Tris, 500 mM NaCl, pH 8.0, with 0.001 ml of precipitatant solution, followed by equilibration aganst 0.1 ml reservoir solution containing 60% v/v Tacsimate, pH 7.0, 20°C, X-ray diffraction structure determination and analysis at 1.39-1.94 A resolution; Drosophila melanogaster [Qian 2014]
- purified recombinant tagged wild-type and mutant enzymes, hanging-drop vapor diffusion method, mixing of 0.001 ml of spontanously degraded 200 mg/ml protein in 50 mmol/L Tris, pH 8.0, 150 mmol/l NaCl, and 5 mmol/l MgCl2, with 0.001 ml of reservoir solution containing 0.1 mol/l potassium sodium tartrate tetrahydrate, and 18% w/v PEG 3350 for the wild-type enzyme and 1 mol/l sodium malonate, pH 7.0, 0.1 mol/l HEPES, pH 7.0, and 0.5% v/v Jeffamine ED-2001, pH 7.0 for the truncated mutant enzymes, X-ray diffraction structure determination and analysis, molecular replacement method using Burkholderia thailandensis NDK, PDB ID 4DUT, as starting model; Acinetobacter baumannii [Hu 2015]
- sitting drop vapor diffusion method, crystal form 1 is a cubic shaped crystal grown from 0.2M ammonium acetate, 0.1M sodium citrate tribasic dehydrate at pH 5.6, and 30%(w/v) polyethylene glycol (PEG) 4000, while crystal form 2 is a rod-shaped crystal grown from 0.19M sodium acetate, 0.09M Tris HCl at pH 8.5, and 28%(w/v) PEG 4000; Halomonas sp. #593 [Arai 2012]
- sitting drop vapor diffusion method, using 100 mM citrate-HCl pH 5.6 and 1850 mM ammonium sulfate; Leishmania major [Tonoli 2009]
- sitting drop vapor diffusion method, using 100 mM HEPES-NaOH buffer (pH 7.6), 18% (w/v) PEG 400, and 10 mM EDTA, at 20°C; Haloarcula sinaiiensis, Haloarcula quadrata [Yamamura 2009]
- wild-type and mutant S120G in complex with ADP, no significant changes between wild-type and mutant even in the surroundings of the catalytic His residue; Homo sapiens [Giraud 2006]

Cloning:
- cloned and expressed in Escherichia coli; Dictyostelium discoideum, Trypanosoma cruzi [Dumas 1991, Los Milagros Camara 2017]
- cloned and expressed in Escherichia coli JM83; Myxococcus xanthus [Williams 1993]
- cloned into plant binary vector in which the constitutive 35S promoter is driving the expression of either C- or N-terminally tagged enzyme; Arabidopsis thaliana [Luzarowski 2017]
- cloned into plant binary vector in which the constitutive 35S promoter is driving the expression of either C- or N-terminally tagged enzyme (NDPK); Arabidopsis thaliana [Luzarowski 2017]
- cytosolic form; Columba livia [Lambeth 1997]
- expressed as GST-fusion protein in Escherichia coli; Mycobacterium tuberculosis [Kumar 2005]
- expressed as HAT-tag fusion protein in Escherichia coli; Oryza sativa [Huang 2005]
- expressed as His-tag fusion protein in Escherichia coli; Mycobacterium tuberculosis [Kumar 2004]
- expressed as His-tag fusion protein in Escherichia coli DH5alpha; Pisum sativum [Johansson 2004]
- expressed in Escherichia coli; Homo sapiens, Plasmodium falciparum, Halobacterium salinarum [Francois-Moutal 2013, Kandeel 2010, Ishibashi 2001]
- expressed in Escherichia coli BL21 cells; Pisum sativum [Haque 2010]
- expressed in Escherichia coli BL21 Star (DE3) cells; Halobacterium salinarum [Ishibashi 2012, Ishibashi 2011]
- expressed in Escherichia coli BL21 Star(DE3) cells; Halomonas sp. #593 [Arai 2012]
- expressed in Escherichia coli BL21(DE3) cells; Leishmania major, Trypanosoma cruzi, Bacillus anthracis [Tonoli 2009, Miranda 2008b, Misra 2009]
- expressed in Escherichia coli BL21(DE3)pLyS cells; Oryza sativa [Kihara 2011]
- expressed in Escherichia coli BL21(DE3)pLysE; Thermus thermophilus [Takeishi 2003]
- expressed in Escherichia coli BL21star(DE3) cells; Chromohalobacter salexigens [Tokunaga 2010]
- expressed in Escherichia coli JM109 cells; Plasmodium falciparum [Kandeel 2009]
- expressed in Escherichia coli M15 cells; Mycolicibacterium smegmatis [Arumugam 2012]
- expressed in Escherichia coli Tuner(DE3)pLysS; Escherichia coli [Shen 2004]
- expressed with and without His-tag in Escherichia coli; Escherichia coli [Kumar 2004]
- expression in Escherichia coli; Leishmania major, Halobacterium salinarum, Mycobacterium tuberculosis, Penaeus vannamei [de Oliveira 2006, Besir 2005, Ishibashi 2009, Dautant 2019, Liu 2017]
- expression in Escherichia coli as His-tagged protein; Solanum chacoense [Dorion 2006]
- expression in Escherichia coli BL21(DE3); Aspergillus fumigatus [Hu 2019]
- expression in Escherichia coli or in Saccharomyces cerevisiae; Trypanosoma cruzi [Reigada 2020]
- expression of GST-fusion NM23 protein in Escherichia coli; Homo sapiens [Fischbach 2003]

References:
[Lascu 1981] Lascu, I.; Duc, M.; Cristea, A. Rapid large-scale purification of pig heart nucleoside diphosphate kinase by affinity chromatography on Cibacron Blue 3G-A Sepharose (1981), Anal. Biochem., 113, 207-211.
[Huitorel 1984] Huitorel, P.; Simon, C.; Pantaloni, D. Nucleoside diphosphate kinase from brain. Purification and effect on microtubule assembly in vitro (1984), Eur. J. Biochem., 144, 233-241.
[Colomb 1972a] Colomb, M.G.; Chéruy, A.; Vignais, P.V. Nucleoside diphosphokinase from beef heart cytosol. I. Physical and kinetic properties (1972), Biochemistry, 11, 3370-3378.
[Nakamura 1966] Nakamura, H.; Sugino, Y. Metabolism of deoxyribonucleotides. 3. Purification and some properties of nucleoside diphosphokinase of calf thymus (1966), J. Biol. Chem., 241, 4917-4922.
[Nomura 1991] Nomura, T.; Fukui, T.; Ichikawa, A. Purification and characterization of nucleoside diphosphate kinase from spinach leaves (1991), Biochim. Biophys. Acta, 1077, 47-55.
[Moisyadi 1994] Moisyadi, S.; Dharmasiri, S.; Harrington, H.M.; Lukas, T.J. Characterization of a low molecular mass autophosphorylating protein in cultured sugarcane cells and its identification as a nucleoside diphosphate kinase (1994), Plant Physiol., 104, 1401-1409.
[Sommer 1994] Sommer, D.; Song, P.S. A plant nucleoside diphosphate kinase homologous to the human Nm23 gene product: purification and characterization (1994), Biochim. Biophys. Acta, 1222, 464-470.
[Dumas 1991] Dumas, C.; Lebras, G.; Wallet, V.; Lacombe, M.L.; V้ron, M.; Janin, J. Crystallization and preliminary X-ray diffraction studies of nucleoside diphosphate kinase from Dictyostelium discoideum (1991), J. Mol. Biol., 217, 239-240.
[Jong 1991] Jong, A.Y.; Ma, J.J. Saccharomyces cerevisiae nucleoside-diphosphate kinase: purification, characterization, and substrate specificity (1991), Arch. Biochem. Biophys., 291, 241-246.
[Ratliff 1964] Ratliff, R.L.; Weaver, R.H.; Lardy, H.A.; Kuby, S.A. Nucleoside-triphosphate-nucleoside diphosphate transphosphorylase (nucleoside diphosphokinase). 1.Isolation of the crystalline enzyme from brewers´yeast (1964), J. Biol. Chem., 239, 301-309.
[Ingraham 1978] Ingraham, J.L.; Ginther, C.L. Nucleoside diphosphokinase from Salmonella typhimurium (1978), Methods Enzymol., 51, 371-375.
[Williams 1993] Williams, R.L.; Oren, D.A.; Muñoz-Dorado, J.; Inoue, S.; Inoue, M.; Arnold, E. Crystal structure of Myxococcus xanthus nucleoside diphosphate kinase and its interaction with a nucleotide substrate at 2.0 A resolution (1993), J. Mol. Biol., 234, 1230-1247.
[Gonin 1999] Gonin, P.; Xu, Y.; Milon, L.; Dabernat, S.; Morr, M.; Kumar, R.; Lacombe, M.L.; Janin, J.; Lascu, I. Catalytic mechanism of nucleoside diphosphate kinase investigated using nucleotide analogues, viscosity effects, and X-ray crystallography (1999), Biochemistry, 38, 7265-7272.
[Chen 2003] Chen, Y.; Gallois-Montbrun, S.; Schneider, B.; Veron, M.; Morera, S.; Deville-Bonne, D.; Janin, J. Nucleotide Binding to Nucleoside Diphosphate Kinases: X-ray Structure of Human NDPK-A in Complex with ADP and Comparison to Protein Kinases (2003), J. Mol. Biol., 332, 915-926.
[Lambeth 1997] Lambeth, D.O.; Mehus, J.G.; Ivey, M.A.; Milavetz, B.I. Characterization and cloning of a nucleoside-diphosphate kinase targeted to matrix of mitochondria in pigeon (1997), J. Biol. Chem., 272, 24604-24611.
[Admiraal 1999] Admiraal, S.J.; Schneider, B.; Meyer, P.; Janin, J.; Veron, M.; Deville-Bonne, D.; Herschlag, D. Nucleophilic Activation by Positioning in Phosphoryl Transfer Catalyzed by Nucleoside Diphosphate Kinase (1999), Biochemistry, 38, 4701-4711.
[Kim 2001] Kim, S.Y.; Song, E.J.; Chang, K.H.; Kim, E.; Chae, S.K.; Lee, H.; Lee, K.J. Oligomeric structures determine the biochemical characteristics of human nucleoside diphosphate kinases (2001), J. Biochem. Mol. Biol., 34, 355-364.
[Shen 2004] Shen, R.; Olcott, M.C.; Kim, J.; Rajagopal, I.; Mathews, C.K. Escherichia coli nucleoside diphosphate kinase interactions with T4 phage proteins of deoxyribonucleotide synthesis and possible regulatory functions (2004), J. Biol. Chem., 279, 32225-32232.
[Takeishi 2003] Takeishi, S.; Nakagawa, N.; Maoka, N.; Kihara, M.; Moriguchi, M.; Masui, R.; Kuramitsu, S. Crystallization and preliminary X-ray diffraction studies of nucleoside diphosphate kinase from Thermus thermophilus HB8 (2003), Acta Crystallogr. Sect. D, 59, 1843-1845.
[Fischbach 2003] Fischbach, M.A.; Settleman, J. Specific biochemical inactivation of oncogenic Ras proteins by nucleoside diphosphate kinase (2003), Cancer Res., 63, 4089-4094.
[Kumar 2004] Kumar, P.; Krishna, K.; Srinivasan, R.; Ajitkumar, P.; Varshney, U. Mycobacterium tuberculosis and Escherichia coli nucleoside diphosphate kinases lack multifunctional activities to process uracil containing DNA (2004), DNA Repair, 3, 1483-1492.
[Huang 2005] Huang, J.Y.; Chang, T.; Chang, C.Y.; Chen, C.J. Crystal structure of nucleoside diphosphate kinase required for coleoptile elongation in rice (Oryza sativa L.) (2005), J. Struct. Biol., 150, 309-318.
[Shin 2004] Shin, D.H.; In, J.G.; Lim, Y.P.; Hasunuma, K.; Choi, K.S. Molecular cloning and characterization of nucleoside diphosphate (NDP) kinases from Chinese cabbage (Brassica campestris) (2004), Mol. Cells, 17, 86-94.
[Kumar 2005] Kumar, P.; Verma, A.; Saini, A.K.; Chopra, P.; Chakraborti, P.K.; Singh, Y.; Chowdhury, S. Nucleoside diphosphate kinase from Mycobacterium tuberculosis cleaves single strand DNA within the human c-myc promoter in an enzyme-catalyzed reaction (2005), Nucleic Acids Res., 33, 2707-2714.
[Johansson 2004] Johansson, M.; Mackenzie-Hose, A.; Andersson, I.; Knorpp, C. Structure and mutational analysis of a plant mitochondrial nucleoside diphosphate kinase. Identification of residues involved in serine phosphorylation and oligomerization (2004), Plant Physiol., 136, 3034-3042.
[Ishibashi 2007] Ishibashi, M.; Tatsuda, S.; Izutsu, K.; Kumeda, K.; Arakawa, T.; Tokunaga, M. A single Gly114Arg mutation stabilizes the hexameric subunit assembly and changes the substrate specificity of halo-archaeal nucleoside diphosphate kinase (2007), FEBS Lett., 581, 4073-4079.
[Yonezawa 2007] Yonezawa, Y.; Izutsu, K.; Tokunaga, H.; Maeda, H.; Arakawa, T.; Tokunaga, M. Dimeric structure of nucleoside diphosphate kinase from moderately halophilic bacterium: contrast to the tetrameric Pseudomonas counterpart (2007), FEMS Microbiol. Lett., 268, 52-58.
[Giraud 2006] Giraud, M.F.; Georgescauld, F.; Lascu, I.; Dautant, A. Crystal structures of S120G mutant and wild type of human nucleoside diphosphate kinase A in complex with ADP (2006), J. Bioenerg. Biomembr., 38, 261-264.
[Dorion 2006] Dorion, S.; Matton, D.P.; Rivoal, J. Characterization of a cytosolic nucleoside diphosphate kinase associated with cell division and growth in potato (2006), Planta, 224, 108-124.
[de Oliveira 2006] de Oliveira, A.H.; Ruiz, J.C.; Cruz, A.K.; Greene, L.J.; Rosa, J.C.; Ward, R.J. Expression in E. coli and purification of the nucleoside diphosphate kinase b from Leishmania major (2006), Protein Expr. Purif., 49, 244-250.
[Moynie 2007a] Moynie, L.; Giraud, M.; Georgescauld, F.; Lascu, I.; Dautant, A. The structure of the Escherichia coli nucleoside diphosphate kinase reveals a new quaternary architecture for this enzyme family (2007), Proteins Struct. Funct. Bioinform., 67, 755-765.
[Misra 2007] Misra, G.; Aggarwal, A.; Mittal, S.; Singh, Y.; Ramachandran, R. Purification, crystallization and preliminary structural analysis of nucleoside diphosphate kinase from Bacillus anthracis (2007), Acta Crystallogr. Sect. F, 63, 1084-1086.
[Orlov 2007] Orlov, N.I.a.; Ishijima, Y.; Orlov, D.N.; Orlova, T.G.; Burstein, E.A.; Kimura, N. Investigation of chimerical and tagged forms of recombinant rat nucleoside diphosphate kinases alpha and beta. Interaction with rhodopsin-transducin complex and thermal stability (2007), Biochemistry (Moscow), 72, 835-842.
[Shi 2008] Shi, X.Z.; Zhao, X.F.; Wang, J.X. Molecular cloning and analysis of function of nucleoside diphosphate kinase (NDPK) from the scallop Chlamys farreri (2008), Biochemistry (Moscow), 73, 686-692.
[Carrera 2007] Carrera, M.; Canas, B.; Pineiro, C.; Vazquez, J.; Gallardo, J.M. De novo mass spectrometry sequencing and characterization of species-specific peptides from nucleoside diphosphate kinase B for the classification of commercial fish species belonging to the family Merlucciidae (2007), J. Proteome Res., 6, 3070-3080.
[Tokunaga 2008b] Tokunaga, H.; Arakawa, T.; Tokunaga, M. Engineering of halophilic enzymes: two acidic amino acid residues at the carboxy-terminal region confer halophilic characteristics to Halomonas and Pseudomonas nucleoside diphosphate kinases (2008), Protein Sci., 17, 1603-1610.
[Moynie 2007b] Moynie, L.; Giraud, M.; Georgescauld, F.; Lascu, I.; Dautant, A. The structure of the Escherichia coli nucleoside diphosphate kinase reveals a new quaternary architecture for this enzyme family (2007), Proteins, 67, 755-765.
[Tonoli 2009] Tonoli, C.C.; Vieira, P.S.; Ward, R.J.; Arni, R.K.; de Oliveira, A.H.; Murakami, M.T. Production, purification, crystallization and preliminary X-ray diffraction studies of the nucleoside diphosphate kinase b from Leishmania major (2009), Acta Crystallogr. Sect. F, 65, 1116-1119.
[Lipskaya 2009] Lipskaya, T.Y.; Voinova, V.V. Reversibility of nucleoside diphosphate kinase solubilization from the surface of the outer mitochondrial membrane (2009), Biochemistry, 74, 578-587.
[Kandeel 2009] Kandeel, M.; Miyamoto, T.; Kitade, Y. Bioinformatics, enzymologic properties, and comprehensive tracking of Plasmodium falciparum nucleoside diphosphate kinase (2009), Biol. Pharm. Bull., 32, 1321-1327.
[Yamamura 2009] Yamamura, A.; Ichimura, T.; Kamekura, M.; Mizuki, T.; Usami, R.; Makino, T.; Ohtsuka, J.; Miyazono, K.; Okai, M.; Nagata, K.; Tanokura, M. Molecular mechanism of distinct salt-dependent enzyme activity of two halophilic nucleoside diphosphate kinases (2009), Biophys. J., 96, 4692-4700.
[Jeudy 2009] Jeudy, S.; Lartigue, A.; Claverie, J.M.; Abergel, C. Dissecting the unique nucleotide specificity of mimivirus nucleoside diphosphate kinase (2009), J. Virol., 83, 7142-7150.
[Miranda 2008b] Miranda, M.R.; Canepa, G.E.; Bouvier, L.A.; Pereira, C.A. Trypanosoma cruzi nucleoside diphosphate kinase 1 (TcNDPK1) has a broad nuclease activity (2008), Parasitology, 135, 1661-1666.
[Misra 2009] Misra, G.; Aggarwal, A.; Dube, D.; Zaman, M.S.; Singh, Y.; Ramachandran, R. Crystal structure of the Bacillus anthracis nucleoside diphosphate kinase and its characterization reveals an enzyme adapted to perform under stress conditions (2009), Proteins, 76, 496-506.
[Ishibashi 2012] Ishibashi, M.; Uchino, M.; Arai, S.; Kuroki, R.; Arakawa, T.; Tokunaga, M. Reduction of salt-requirement of halophilic nucleoside diphosphate kinase by engineering S-S bond (2012), Arch. Biochem. Biophys., 525, 47-52.
[Francois-Moutal 2013] Francois-Moutal, L.; Maniti, O.; Marcillat, O.; Granjon, T. New insights into lipid-nucleoside diphosphate kinase-D interaction mechanism: protein structural changes and membrane reorganisation (2013), Biochim. Biophys. Acta, 1828, 906-915.
[Kihara 2011] Kihara, A.; Saburi, W.; Wakuta, S.; Kim, M.H.; Hamada, S.; Ito, H.; Imai, R.; Matsui, H. Physiological and biochemical characterization of three nucleoside diphosphate kinase isozymes from rice (Oryza sativa L.) (2011), Biosci. Biotechnol. Biochem., 75, 1740-1745.
[Tokunaga 2010] Tokunaga, H.; Izutsu, K.; Arai, S.; Yonezawa, Y.; Kuroki, R.; Arakawa, T.; Tokunaga, M. Dimer-tetramer assembly of nucleoside diphosphate kinase from moderately halophilic bacterium Chromohalobacter salexigens DSM3043: Both residues 134 and 136 are critical for the tetramer assembly (2010), Enzyme Microb. Technol., 46, 129-135.
[Ishibashi 2011] Ishibashi, M.; Ida, K.; Tatsuda, S.; Arakawa, T.; Tokunaga, M. Interaction of hexa-His tag with acidic amino acids results in facilitated refolding of halophilic nucleoside diphosphate kinase (2011), Int. J. Biol. Macromol., 49, 778-783.
[Kandeel 2010] Kandeel, M.; Kitade, Y. Substrate specificity and nucleotides binding properties of NM23H2/nucleoside diphosphate kinase homolog from Plasmodium falciparum (2010), J. Bioenerg. Biomembr., 42, 361-369.
[Arumugam 2012] Arumugam, M.; Ajitkumar, P. Histidine 117 in the His-Gly-Ser-Asp motif is required for the biochemical activities of nucleoside diphosphate kinase of Mycobacterium smegmatis (2012), Open Biochem. J., 6, 71-77.
[Haque 2010] Haque, M.E.; Yoshida, Y.; Hasunuma, K. ROS resistance in Pisum sativum cv. Alaska: the involvement of nucleoside diphosphate kinase in oxidative stress responses via the regulation of antioxidants (2010), Planta, 232, 367-382.
[Georgescauld 2013] Georgescauld, F.; Moynie, L.; Habersetzer, J.; Cervoni, L.; Mocan, I.; Borza, T.; Harris, P.; Dautant, A.; Lascu, I. Intersubunit ionic interactions stabilize the nucleoside diphosphate kinase of Mycobacterium tuberculosis (2013), PLoS ONE, 8, e57867.
[Arai 2012] Arai, S.; Yonezawa, Y.; Okazaki, N.; Matsumoto, F.; Tamada, T.; Tokunaga, H.; Ishibashi, M.; Blaber, M.; Tokunaga, M.; Kuroki, R. A structural mechanism for dimeric to tetrameric oligomer conversion in Halomonas sp. nucleoside diphosphate kinase (2012), Protein Sci., 21, 498-510.
[Min 2000] Min, K.; Song, H.K.; Chang, C.; Lee, J.Y.; Eom, S.H.; Kim, K.K.; Yu, Y.G.; Suh, S.W. Nucleoside diphosphate kinase from the hyperthermophilic archaeon Methanococcus jannaschii: overexpression, crystallization and preliminary X-ray crystallographic analysis (2000), Acta Crystallogr. Sect. D, 56, 1485-1487.
[Ishibashi 2013] Ishibashi, M.; Hayashi, T.; Yoshida, C.; Tokunaga, M. Increase of salt dependence of halophilic nucleoside diphosphate kinase caused by a single amino acid substitution (2013), Extremophiles, 17, 585-591.
[Ishibashi 2001] Ishibashi, M.; Tokunaga, H.; Hiratsuka, K.; Yonezawa, Y.; Tsurumaru, H.; Arakawa, T.; Tokunaga, M. NaCl-activated nucleoside diphosphate kinase from extremely halophilic archaeon, Halobacterium salinarum, maintains native conformation without salt (2001), FEBS Lett., 493, 134-138.
[Ishibashi 2004] Ishibashi, M.; Arakawa, T.; Tokunaga, M. Facilitated folding and subunit assembly in Escherichia coli and in vitro of nucleoside diphosphate kinase from extremely halophilic archaeon conferred by amino-terminal extension containing hexa-His-tag (2004), FEBS Lett., 570, 87-92.
[Besir 2005] Besir, H.; Zeth, K.; Bracher, A.; Heider, U.; Ishibashi, M.; Tokunaga, M.; Oesterhelt, D. Structure of a halophilic nucleoside diphosphate kinase from Halobacterium salinarum (2005), FEBS Lett., 579, 6595-6600.
[Ishibashi 2009] Ishibashi, M.; Iwasa, T.; Kumeda, K.; Arakawa, T.; Tokunaga, M. Effects of mutations at Gly114 on the stability and refolding of Haloarchaeal nucleoside diphosphate kinase in low salt solution (2009), Int. J. Biol. Macromol., 44, 361-364.
[Pédelacq 2005] Pédelacq, J.D.; Waldo, G.S.; Cabantous, S.; Liong, E.C.; Terwilliger, T.C. Structural and functional features of an NDP kinase from the hyperthermophile crenarchaeon Pyrobaculum aerophilum (2005), Protein Sci., 14, 2562-2573.
[Lopez-Zavala 2014] Lopez-Zavala, A.A.; Quintero-Reyes, I.E.; Carrasco-Miranda, J.S.; Stojanoff, V.; Weichsel, A.; Rudino-Pinera, E.; Sotelo-Mundo, R.R. Structure of nucleoside diphosphate kinase from pacific shrimp (Litopenaeus vannamei) in binary complexes with purine and pyrimidine nucleoside diphosphates (2014), Acta Crystallogr. Sect. F, 70, 1150-1154.
[Georgescauld 2014] Georgescauld, F.; Moynie, L.; Habersetzer, J.; Dautant, A. Structure of Mycobacterium tuberculosis nucleoside diphosphate kinase R80N mutant in complex with citrate (2014), Acta Crystallogr. Sect. F, 70, 40-43.
[Hu 2015] Hu, Y.; Feng, F.; Liu, Y. Structural and functional characterization of Acinetobacter baumannii nucleoside diphosphate kinase (2015), Prog. Biochem. Biophys., 42, 260-267.
[Qian 2014] Qian, L.; Liu, X. Purification, characterization and structure of nucleoside diphosphate kinase from Drosophila melanogaster (2014), Protein Expr. Purif., 103, 48-55.
[Yonezawa 2015] Yonezawa, Y.; Nagayama, A.; Tokunaga, H.; Ishibashi, M.; Arai, S.; Kuroki, R.; Watanabe, K.; Arakawa, T.; Tokunaga, M. Nucleoside diphosphate kinase from psychrophilic Pseudoalteromonas sp. AS-131 isolated from antarctic ocean (2015), Protein J., 34, 275-283.
[Hu 2019] Hu, Y.; Jia, X.; Lu, Z.; Han, L. Characterization of crystal structure and key residues of Aspergillus fumigatus nucleoside diphosphate kinase (2019), Biochem. Biophys. Res. Commun., 511, 148-153 .
[Dautant 2019] Dautant, A.; Henri, J.; Wales, T.E.; Meyer, P.; Engen, J.R.; Georgescauld, F. Remodeling of the binding site of nucleoside diphosphate kinase revealed by X-ray structure and H/D exchange (2019), Biochemistry, 58, 1440-1449 .
[Nguyen 2020] Nguyen, S.; Jovcevski, B.; Pukala, T.L.; Bruning, J.B. Nucleoside selectivity of Aspergillus fumigatus nucleoside-diphosphate kinase (2020), FEBS J., 288, 2398-2417 .
[Los Milagros Camara 2017] Los Milagros Camara, M.; Bouvier, L.; Reigada, C.; Digirolamo, F.A.; Saye, M.; Pereira, C.A. A novel stage-specific glycosomal nucleoside diphosphate kinase from Trypanosoma cruzi (2017), Folia Parasitol., 64, 0006 .
[Luzarowski 2017] Luzarowski, M.; Kosmacz, M.; Sokolowska, E.; Jasinska, W.; Willmitzer, L.; Veyel, D.; Skirycz, A. Affinity purification with metabolomic and proteomic analysis unravels diverse roles of nucleoside diphosphate kinases (2017), J. Exp. Bot., 68, 3487-3499 .
[Reigada 2020] Reigada, C.; Saye, M.; Girolamo, F.D.; Valera-Vera, E.A.; Pereira, C.A.; Miranda, M.R. Role of Trypanosoma cruzi nucleoside diphosphate kinase 1 in DNA damage responses (2020), Mem. Inst. Oswaldo Cruz, 115, e200019 .
[Liu 2017] Liu, P.F.; Liu, Q.H.; Wu, Y.; Huang, J. Increased nucleoside diphosphate kinase activity induces white spot syndrome virus infection in Litopenaeus vannamei (2017), PLoS ONE, 12, e0175741 .